Pathway: coenzyme A biosynthesis
Organism: Agrobacterium fabrum (strain C58 / ATCC 33970) (Agrobacterium tumefaciens (strain C58))

Class: Cofactor biosynthesis

Sub-pathway: CoA from (R)-pantothenate
Step 1 of 5: Pantothenate kinase, gene coaA (Atu0037), UniProt Q8UJ92, EC 2.7.1.33
  (R)-pantothenate + ATP = (R)-4'-phosphopantothenate + ADP + H(+) [RHEA:16373]
  Location: Cytoplasm
  Evidence for the pathway: by sequence model
Step 4 of 5: Phosphopantetheine adenylyltransferase, gene coaD (Atu1681), UniProt Q8UES4, EC 2.7.7.3
  (R)-4'-phosphopantetheine + ATP + H(+) = 3'-dephospho-CoA + diphosphate [RHEA:19801]
  Cofactors: Mg(2+)
  Location: Cytoplasm
  Function: Reversibly transfers an adenylyl group from ATP to 4'-phosphopantetheine, yielding dephospho-CoA (dPCoA) and pyrophosphate.
  Evidence for the pathway: by sequence model
Step 5 of 5: Dephospho-CoA kinase, gene coaE (Atu0004), UniProt Q8UJC4, EC 2.7.1.24
  3'-dephospho-CoA + ATP = ADP + CoA + H(+) [RHEA:18245]
  Location: Cytoplasm
  Function: Catalyzes the phosphorylation of the 3'-hydroxyl group of dephosphocoenzyme A to form coenzyme A.
  Evidence for the pathway: by sequence model
